Caption: AR signaling pathway in PCa. The diagram illustrates the molecular cascade beginning with cholesterol conversion to testosterone via CYP17 lyase. Testosterone is further metabolized to dihydrotestosterone (DHT) by 5α-reductase, which binds to cytosolic AR, triggering dissociation from heat shock proteins (HSPs) and enabling nuclear translocation. Inside the nucleus, the AR-DHT complex binds to androgen response elements (AREs) on DNA, initiating transcription of genes that drive PCa progression. Points of therapeutic inhibition are highlighted: (a) CYP17 lyase inhibitors (e.g., abiraterone) block androgen biosynthesis. (b) Androgen deprivation therapy reduces circulating testosterone. (c) 5α-reductase inhibitors (e.g., finasteride, dutasteride) prevent DHT formation. (d) AR inhibition or degradation targets the androgen receptor directly, either by blocking ligand binding, preventing nuclear translocation, or promoting proteasomal degradation. Degraders such as PROTAC act at this level. (e) AR antagonists (e.g., enzalutamide) inhibit receptor activation or promote degradation. (f) Transcriptional inhibitors block AR-mediated gene expression. Generated with BioRender (https://app.biorender.com, accessed on 10 June 2025)
Paper: Pharmacokinetics and Pharmacodynamics of Perfluorooctane Sulfonate (PFOS) and Its Role in the Development and Progression of Prostate, Ovarian and Breast Cancers. Uche Okuu Arunsi, et al. Cancers (Basel). 2025 Nov;17(21). PMC12609813, F12
Pathway figure: AR signaling pathway in PCa
